Pathway: L-tryptophan biosynthesis
Organism: Eremothecium gossypii (strain ATCC 10895 / CBS 109.51 / FGSC 9923 / NRRL Y-1056) (Yeast) (Ashbya gossypii)

Class: Amino-acid biosynthesis

Sub-pathway: L-tryptophan from chorismate
Step 3 of 5: N-(5'-phosphoribosyl)anthranilate isomerase, gene TRP1 (AER014W), UniProt Q757J9, EC 5.3.1.24
  N-(5-phospho-beta-D-ribosyl)anthranilate = 1-(2-carboxyphenylamino)-1-deoxy-D-ribulose 5-phosphate [RHEA:21540]
